stearate biosynthesis III (fungi) (MetaCyc pathway; reactions matched in BKMS-react)

1. palmitoyl-CoA + H2O = CoA + palmitate
   enzyme: carboxylesterase (EC 3.1.1.1) [Homo sapiens CES1, CES2, CES3, CES5A, OVCA2; Mus musculus Ces1c, Ces1d, Ces1e, Ces1f, Ces1, Ces3a, Ces3b, Ces5a, Ovca2; Escherichia coli K-12 frsA; Arabidopsis thaliana CXE11, CXE12, CXE13, CXE16, CXE17, CXE18, CXE1, CXE20, CXE2, CXE3, CXE4, CXE5; Bacillus subtilis subsp. subtilis str. 168 est, nap, ybfK]; acylglycerol lipase (EC 3.1.1.23) [Homo sapiens ABHD12, ABHD2, ABHD6, ABHD16A, LIPE, MGLL; Mus musculus Abhd12, Abhd2, Abhd6, Abhd16a, Lipe, Mgll; Saccharomyces cerevisiae S288C MGL2, YJU3]; lysophospholipase (EC 3.1.1.5) [Homo sapiens LIPC, ASPG, PLA2G4A, PLA2G4B, PLA2G4C, PLA2G15, PLB1, PNPLA6, PNPLA7, PNPLA8, PLA2G6; Mus musculus Lipc, Aspg, Pla2g4a, Pla2g4b, Pla2g4c, Pla2g15, Plb1, Pnpla6, Pnpla7, Pnpla8, Pla2g6; Saccharomyces cerevisiae S288C NTE1, PLB1, PLB2, PLB3; Escherichia coli K-12 pldB, tesA];  (EC 3.1.2); acetyl-CoA hydrolase (EC 3.1.2.1) [Homo sapiens ACOT12, ACOT8, ACAA2; Mus musculus Acot12, Acot8, Acaa2; Saccharomyces cerevisiae S288C ACH1, EAT1]; palmitoyl-CoA hydrolase (EC 3.1.2.2) [Homo sapiens ACOT11, ACOT13, ACOT1, ACOT2, ACOT4, ACOT8, ACOT9, BAAT, ACOT7, MBLAC2, PLA2G6, PPT1; Mus musculus Acot11, Acot13, Acot1, Acot2, Acot3, Acot5, Acot8, Acot9, Baat, Acot7, Mblac2, Pla2g6; Saccharomyces cerevisiae S288C TES1; Escherichia coli K-12 tesA; Arabidopsis thaliana ACH2]; acyl-CoA hydrolase (EC 3.1.2.20) [Saccharomyces cerevisiae S288C ATF1; Escherichia coli K-12 tesB, yigI; Arabidopsis thaliana CNTE1, ACH2]; palmitoyl[protein] hydrolase (EC 3.1.2.22) [Homo sapiens ABHD17A, ABHD17B, ABHD17C, ABHD10, CLN5, CPT1C, DESI1, DESI2, LYPLA1, LYPLA2, LYPLAL1, PPT1; Mus musculus Abhd17a, Abhd17b, Abhd17c, Abhd10, Cln5, Cpt1c, Desi1, Desi2, Lypla1, Lypla2, Lyplal1, Ppt1; Saccharomyces cerevisiae S288C YLR118C]; phenylacetyl-CoA hydrolase (EC 3.1.2.25); acetyl-CoA C-acyltransferase (EC 2.3.1.16) [Homo sapiens HADHB, SCP2, ACAA1, ACAA2; Mus musculus Hadhb, Scp2, Acaa1a, Acaa1b, Acaa2; Saccharomyces cerevisiae S288C POT1; Escherichia coli K-12 fadA, fadI; Arabidopsis thaliana KAT1, PED1, KAT5; Bacillus subtilis subsp. subtilis str. 168 fadA]
   note: natural substrates
   ids: KEGG R01274,R08174; MetaCyc PALMITOYL-COA-HYDROLASE-RXN,RXN-16395,RXN-9624; SABIO-RK 1490,6573; BRENDA BR48147,BS115468
2. (3R)-3-hydroxyoctadecanoyl-[acp domain within a fatty acid synthase] + NADP+ = 3-oxooctadecanoyl-[acp domain within a fatty acid synthase] + NADPH + H+
   enzyme: fatty-acyl-CoA synthase system (EC 2.3.1.86) [Saccharomyces cerevisiae S288C FAS1, FAS2]
   note: natural substrates, protein
   ids: MetaCyc RXN-20769
3. (3R)-3-hydroxyoctadecanoyl-[acp domain within a fatty acid synthase] = (2E)-octadec-2-enoyl-[acp domain within a fatty acid synthase] + H2O
   enzyme: fatty-acyl-CoA synthase system (EC 2.3.1.86) [Saccharomyces cerevisiae S288C FAS1, FAS2]
   note: natural substrates, protein
   ids: MetaCyc RXN-20770
4. palmitoyl-[acp domain within a fatty acid synthase] + malonyl-CoA + H+ = 3-oxooctadecanoyl-[acp domain within a fatty acid synthase] + CO2 + coenzyme A
   enzyme: fatty-acyl-CoA synthase system (EC 2.3.1.86) [Saccharomyces cerevisiae S288C FAS1, FAS2]
   note: natural substrates, protein
   ids: MetaCyc RXN3O-1803
5. stearoyl-[acp domain within a fatty acid synthase] + NADP+ = (2E)-octadec-2-enoyl-[acp domain within a fatty acid synthase] + NADPH + H+
   enzyme: fatty-acyl-CoA synthase system (EC 2.3.1.86) [Saccharomyces cerevisiae S288C FAS1, FAS2]
   note: natural substrates, protein
   ids: MetaCyc RXN3O-5293
6. stearoyl-[acp domain within a fatty acid synthase] + coenzyme A = stearoyl-CoA + [acyl carrier protein] domain within a fatty acid synthase
   enzyme: fatty-acyl-CoA synthase system (EC 2.3.1.86) [Saccharomyces cerevisiae S288C FAS1, FAS2]
   note: natural substrates, generic, protein
   ids: MetaCyc RXN3O-5304
Gene names in square brackets are Swiss-Prot proteins with that EC number.